Curated chemical-gene interactions, Comparative Toxicogenomics Database
Organism: organism not stated

The compound results in decreased activity of protein:
- ADORA2A (PMID 9263988)

Interactions in context:
- the compound binds to and results in decreased activity of ADORA1 protein (PMID 15849377)
- the compound binds to and results in decreased activity of ADORA2A protein (PMID 11023991, 11992407, 15111244)

Compound: 3,7-dimethyl-1-propargylxanthine (MeSH C057837)
